Organism: Pongo abelii (Sumatran orangutan) (Pongo pygmaeus abelii)

Sub-pathway: creatine from L-arginine and glycine
Step 1 of 2: Glycine amidinotransferase, mitochondrial, gene GATM, UniProt Q5RFB9, EC 2.1.4.1
  L-arginine + glycine => guanidinoacetate + L-ornithine [RHEA:13201]
  4-aminobutanoate + L-arginine => 4-guanidinobutanoate + L-ornithine [RHEA:75939]
  beta-alanine + L-arginine => 3-guanidinopropanoate + L-ornithine [RHEA:75943]
  taurine + L-arginine => taurocyamine + L-ornithine [RHEA:75947]
  Location: Mitochondrion inner membrane
  Evidence for the pathway: by similarity

Pathway: creatine biosynthesis (amine and polyamine biosynthesis) in Pongo abelii (Sumatran orangutan) (Pongo pygmaeus abelii).
